Curated chemical-gene interactions, Comparative Toxicogenomics Database
Organism: Macaca mulatta

The compound results in increased expression of mRNA:
- ABCA1, ABCG1, MYLIP, NR1H3 (PMID 22156476)

The compound results in increased expression of protein:
- ABCA1 (PMID 22156476)

Interactions in context:
- 2-Hydroxypropyl-beta-cyclodextrin inhibits the reaction [the compound results in increased expression of ABCA1 protein] (PMID 22156476)
- [the compound co-treated with CGA protein co-treated with FSHB protein] results in increased expression of ABCA1 mRNA (PMID 20926582)
- [the compound co-treated with CGA protein co-treated with FSHB protein] results in increased expression of ABCG1 mRNA (PMID 20926582)
- the compound inhibits the reaction [[CGA protein co-treated with FSHB protein] results in increased expression of CYP11A1 mRNA] (PMID 20926582)
- the compound inhibits the reaction [[CGA protein co-treated with FSHB protein] results in increased expression of SCARB1 mRNA] (PMID 20926582)
- the compound inhibits the reaction [[CGA protein co-treated with FSHB protein] results in increased expression of STAR mRNA] (PMID 20926582)
- the compound inhibits the reaction [2-Hydroxypropyl-beta-cyclodextrin results in increased expression of LDLR protein] (PMID 22156476)
- [the compound binds to and results in increased activity of NR1H3 protein] which results in decreased uptake of Cholesterol, LDL (PMID 22156476)
- [the compound binds to and results in increased activity of NR1H3 protein] which results in increased export of Cholesterol (PMID 22156476)
- the compound binds to and results in increased expression of and results in increased activity of NR1H3 protein (PMID 22156476)

Compound: T0901317 (MeSH C423915)
